# HOXA9 (homeobox A9)

Organism: Homo sapiens
Source: TRRUST v2
Content: regulatory links found by sentence-based text mining and checked by hand

Activated targets (3):
- ARHGEF1 (Rho guanine nucleotide exchange factor 1): PMID 17379095
- MYCN (MYCN proto-oncogene, bHLH transcription factor): PMID 21261500
- ID2 (inhibitor of DNA binding 2): PMID 20565746

Repressed targets (2):
- NFKB1 (nuclear factor kappa B subunit 1): PMID 18068911
- RELA (RELA proto-oncogene, NF-kB subunit): PMID 18068911

Targets, direction not stated (4):
- CDH3 (cadherin 3): PMID 25023983
- SELE (selectin E): PMID 22269951
- SHOX (SHOX homeobox): PMID 23028966
- VCAM1 (vascular cell adhesion molecule 1): PMID 22269951
